TYMS (Homo sapiens): relations recorded in PathBank
These relations were computed from reaction records, so a cited paper may support only one of the underlying steps.

TYMS catalyses a step that follows the step catalysed by SHMT1 [PMID 2243092, 2656695, 8505317, 8611185, 9038835, 14967037].